A model for ubiquitin’s involvement in U4/U6-U5 triple snRNP accumulation and pre-mRNA splicing
A role for ubiquitin in the spliceosome assembly pathway. Priya Bellare, et al. Nat Struct Mol Biol. 2008 May;15(5):444-451. PMC2737727, Figure 7

A model for ubiquitin’s involvement in U4/U6-U5 triple snRNP accumulation and pre-mRNA splicing. The upper cycle depicts U4/U6-U5 triple snRNP assembly and disassembly. The Brr2 ATPase promotes triple snRNP disassembly by catalyzing the unwinding of the U4 and U6 snRNAs,,,. Our results indicate that the recognition of a Prp8-ubiquitin conjugate within the U4/U6-U5 triple snRNP suppresses Brr2-catalyzed disassembly. The lower cycle depicts a hypothetical model for ubiquitin’s involvement in the complete pre-mRNA splicing pathway,,. The U4/U6-U5 triple snRNP associates with the U2 snRNP-containing pre-spliceosome, and Brr2 can block this step by catalyzing triple snRNP disassembly; our results indicate that the recognition of a Prp8-ubiquitin conjugate suppresses Brr2 activity at this stage, allowing the triple snRNP to stably engage the pre-spliceosome. Once the spliceosome is assembled, the suppression of Brr2 activity is relieved (perhaps in part by the disruption of ubiquitin recognition), leading to U4/U6 unwinding and catalytic activation of the spliceosome. Upon spliceosome activation, Brr2 activity must once again be suppressed, to inhibit premature spliceosome disassembly probably due to Brr2-catalyzed U2/U6 unwinding. We speculate that ubiquitin recognition is again involved in Brr2 inhibition at this stage. Once the splicing reaction is complete, the suppression of Brr2 activity is again overcome (perhaps in part by the disruption of ubiquitin recognition), leading to U2/U6 unwinding and spliceosome disassembly (ref. ; E.C.S. and J.P.S., unpublished data). The points at which ubiquitin enters and exits the triple snRNP and spliceosome cycles are not known and are therefore omitted from the figure for clarity.

Text mining of the figure suggests these Homo sapiens genes: SNRNP200, PRPF19, UTS2
